RNF34: pathway-derived functional interactions
Reactome functional interaction network. Organism: Homo sapiens.

- RNF34 acts on [catalysis] RPS27A, TP53, UBA52, UBB, UBC.